# Mirfentanil hydrochloride (USAN)
KEGG drug D05048

Properties:
Formula: C22H24N4O2. HCl
Exact mass: 412.1666
Mol weight: 412.91

Efficacy:
Analgesic (narcotic), Opioid receptor agonist

Targets:
OPRM1

Pathways of the targets:
Neuroactive ligand-receptor interaction (hsa04080)

Class:
Neuropsychiatric agent
DG01564  Opioid receptor agonist
DG01563  mu-Opioid receptor agonist
Analgesic
DG01984  Opioid analgesics

Classification:
Drug groups > Neuropsychiatric agent > DG01564  Opioid receptor agonist > DG01563  mu-Opioid receptor agonist
Drug groups > Analgesic > DG01984  Opioid analgesics
Target-based classification of drugs > G Protein-coupled receptors > Rhodopsin family > Opioid > OPRM1

Comment:
Phenylpiperidine derivative

Cross-references:
CAS: 119413-53-5
PubChem: 47206775
LigandBox: D05048
